Protein complexes predicted from mass spectrometry experiments, hu.MAP 3.0, confidence level 1 of 6 (1 is the highest)
Organism: Homo sapiens

Complex 00560.1: XAGE3, ZNF462, EHMT2, ZNF644, EHMT1, Q9UEU5
Complex 00561.1: IDH1, ARHGDIA
Complex 00562.1: ERF, Q6GMV1
Complex 00563.1: ANK2, FAM135B
Complex 00564.1: KDM6A, HCFC1, KMT2A, RBBP5, KMT2C, BOD1L1, BOD1, DPY30, SETD1B, HCFC2
Complex 00565.1: PSMB9, RNF181
Complex 00566.1: APBB1, SYDE2, APBB2
Complex 00567.1: ZNF275, P0C5Z0, CCDC71L
Complex 00568.1: TSPAN1, TSPAN9, ALG14
Complex 00569.1: VWC2, OR51F2
Complex 00570.1: GGT5, SLC20A2
Complex 00571.1: MB, USP38, GALM, CFAP263
Complex 00572.1: CBFA2T3, RUNX1T1
Complex 00573.1: P36544, CLPP, PTER, ADI1, ADPRS
Complex 00574.1: MCRIP1, LSM12, NUFIP2, ATXN2L, ATXN2
Complex 00575.1: PUDP, ARAP3, NLRP7
Complex 00576.1: UBE4A, IP6K1, UBXN4
Complex 00577.1: MMP15, BLZF1, TMED7
Complex 00578.1: CIRSR, IFI27L1
Complex 00579.1: ZNF593, FGF3
Complex 00580.1: IK, SMU1
Complex 00581.1: LATS1, MYOZ1
Complex 00582.1: HNRNPA1, PUM1, FAM120A
Complex 00583.1: HCCS, SNX20, CLRN3, ARMCX3
Complex 00584.1: UCN3, PCLO
Complex 00585.1: GNAT3, OTUD3
Complex 00586.1: HTRA1, REG4
Complex 00587.1: HLA-DPB1, CD1A, HLA-DPA1, CHST11, SLC25A15
Complex 00588.1: EIF5B, CCDC124
Complex 00589.1: FAM9A, NAP1L3
Complex 00590.1: TTC39A, P2RY12
Complex 00591.1: PPFIBP1, SHROOM3
Complex 00592.1: BNIP5, MMACHC
Complex 00593.1: USH1G, ANKS4B, USH1C
Complex 00594.1: KANSL1L, PHF20L1
Complex 00595.1: PTPRD, ZDHHC11
Complex 00596.1: TMEM167A, IER3IP1
Complex 00597.1: TBP, TAF1C, TAF1A, TAF1B, TAF1D
Complex 00598.1: PPP1R1A, SPEM1
Complex 00599.1: CACNB4, SLC35A1, TBC1D22A, ACBD3
